Organism: Drosophila virilis (Fruit fly)

Member: Tryptophan 2,3-dioxygenase, gene v, UniProt B4M818, EC 1.13.11.11
  L-tryptophan + O2 = N-formyl-L-kynurenine [RHEA:24536]
  Cofactors: heme
  Evidence for the pathway: by sequence model

Pathway: ommochrome biosynthesis (pigment biosynthesis) in Drosophila virilis (Fruit fly).
